3-hydroxy-16-methoxy-2,3-dihydrotabersonine N-methyltransferase
EC 2.1.1.99
Class: Transferases > Transferring one-carbon groups > Methyltransferases
Systematic name: S-adenosyl-L-methionine:3-hydroxy-16-methoxy-2,3-dihydrotabersonine N-methyltransferase
Also called: 16-methoxy-2,3-dihydro-3-hydroxytabersonine methyltransferase; NMT; 16-methoxy-2,3-dihydro-3-hydroxytabersonine N-methyltransferase; S-adenosyl-L-methionine:16-methoxy-2,3-dihydro-3-hydroxytabersonine N-methyltransferase

Reaction
- S-adenosyl-L-methionine + 3-hydroxy-16-methoxy-2,3-dihydrotabersonine = S-adenosyl-L-homocysteine + deacetoxyvindoline

Reactions in KEGG
- S-Adenosyl-L-methionine + 16-Methoxy-2,3-dihydro-3-hydroxytabersonine <=> S-Adenosyl-L-homocysteine + Desacetoxyvindoline (R04013)

Substrates
- S-adenosyl-L-methionine; 3-hydroxy-16-methoxy-2,3-dihydrotabersonine

Products
- S-adenosyl-L-homocysteine; deacetoxyvindoline

Pathways
- Indole alkaloid biosynthesis (map00901)
- Metabolic pathways (map01100)
- Biosynthesis of secondary metabolites (map01110)

Comment
- Involved in the biosynthesis of vindoline from tabersonine in the Madagascar periwinkle Catharanthus roseus.

Orthologs
- 3-hydroxy-16-methoxy-2,3-dihydrotabersonine N-methyltransferase (NMT, K21896)

History
- EC 2.1.1.99 created 1990, modified 2005

References
- De Luca V et al. Biosynthesis of indole alkaloids - developmental regulation of the biosynthetic-pathway from tabersonine to vindoline in Catharanthus roseus. J Plant Physiol 125:147-156 (1986)
- De Luca V and Cutler AJ. Subcellular Localization of Enzymes Involved in Indole Alkaloid Biosynthesis in Catharanthus roseus. Plant Physiol 85:1099-102 (1987) PMID:16665811
